6,7-dihydrobiopterin (Homo sapiens): relations recorded in Recon X
These relations were computed from reaction records, so a cited paper may support only one of the underlying steps.

6,7-dihydrobiopterin is produced from 4a-hydroxytetrahydrobiopterin [PMID 7744010, 8352282, 8444860, 10727395]; 5,6,7,8-tetrahydrobiopterin [PMID 3298976, 4074362, 7317032]; L-phenylalanine [PMID 3298976, 4074362]; L-tryptophan.
6,7-dihydrobiopterin is used to produce (6R)-5,10-methylenetetrahydrofolate(2-) [PMID 3735413]; 5,6,7,8-tetrahydrobiopterin [PMID 3033643, 3298976, 3735413, 4074362, 7317032, 8262916 and 1 more]; L-phenylalanine [PMID 3298976, 4074362]; L-tryptophan.
6,7-dihydrobiopterin reacts with 5-hydroxy-L-tryptophan; 5-methyltetrahydrofolic acid [PMID 3735413]; L-tyrosine [PMID 3298976, 4074362].